NAD(+) biosynthesis in Sulfurimonas denitrificans (strain ATCC 33889 / DSM 1251) (Thiomicrospira denitrificans (strain ATCC 33889 / DSM 1251))

Class: Cofactor biosynthesis

Sub-pathway: deamido-NAD(+) from nicotinate D-ribonucleotide
Step 1 of 1: Probable nicotinate-nucleotide adenylyltransferase, gene nadD (Suden_1755), UniProt Q30PQ2, EC 2.7.7.18
  nicotinate beta-D-ribonucleotide + ATP + H(+) = deamido-NAD(+) + diphosphate [RHEA:22860]
  Evidence for the pathway: by sequence model
